A biochemical reaction

Equation
Anthracene-cis-1,2-dihydrodiol + NAD+ <=> 1,2-Anthracenediol + NADH + H+

Compounds
* NAD+ (C00003, C21H28N7O14P2)
* NADH (C00004, C21H29N7O14P2)
* H+ (C00080, H)
* Anthracene-cis-1,2-dihydrodiol (C16203, C14H12O2)
* 1,2-Anthracenediol (C16204, C14H10O2)

Substrate-product pairs
* NAD+ / NADH (RC00001)
* Anthracene-cis-1,2-dihydrodiol / 1,2-Anthracenediol (RC00891)

Pathways
* Polycyclic aromatic hydrocarbon degradation (map00624)
* Metabolic pathways (map01100)
* Microbial metabolism in diverse environments (map01120)

The reaction described above: anthracene cis-1,2-dihydrodiol:NAD+ 1,2-oxidoreductase
KEGG reaction R07705

Enzymes
* cis-1,2-dihydro-1,2-dihydroxynaphthalene dehydrogenase (EC 1.3.1.29)

Orthologs
* cis-1,2-dihydro-1,2-dihydroxynaphthalene/dibenzothiophene dihydrodiol dehydrogenase (nahB, doxE, K14582)
